# Loncastuximab tesirine (USAN)
KEGG drug D11338
Also called: Loncastuximab tesirine (genetical recombination) (JAN); Loncastuximab tesirine-lpyl; Zynlonta (TN)

## Properties
Formula: C6544H10048N1718O2064S52
Exact mass: 147387.9585
Mol weight: 147479.55
Type: Antibody-drug conjugate

## Efficacy
Antineoplasitc, Anti-CD19 antibody

## Diseases
Diffuse large B-cell lymphoma not otherwise specified

## Targets
CD19

## Pathways of the targets
PI3K-Akt signaling pathway (hsa04151)
Hematopoietic cell lineage (hsa04640)

## Classification
Anatomical Therapeutic Chemical (ATC) classification > L ANTINEOPLASTIC AND IMMUNOMODULATING AGENTS > L01 ANTINEOPLASTIC AGENTS > L01F MONOCLONAL ANTIBODIES AND ANTIBODY DRUG CONJUGATES > L01FX Other monoclonal antibodies and antibody drug conjugates > L01FX22 Loncastuximab tesirine
USP drug classification > Antineoplastics > Monoclonal Antibody/Antibody-Drug Conjugate > Anti-CD19 Antibodies > Loncastuximab Tesirine
Target-based classification of drugs > Cell surface molecules and ligands > Other cell surface molecules > CD molecules > CD19
New drug approvals in the USA [br08319.html] > New molecular entities and new therapeutic biological products
New drug approvals in the USA, Europe and Japan [br08328.html] > Approval dates by FDA, EMA and PMDA

## Comment
Treatment of hematological cancers
ATC code: L01FX22
Product: D11338<US>

## Cross-references
CAS: 1879918-31-6
PubChem: 384585316
